fructooligosaccharide transport system permease protein
KEGG ortholog K10121
Symbol: msmF

Functional classification:
* KEGG pathway modules > Structural complex > Environmental information processing > Saccharide and polyol transport system > M00197  Putative fructooligosaccharide transport system
* Transporters > ABC Transporters, Prokaryotic Type > Saccharide and polyol transporters > Putative fructooligosaccharide  transporter [Table]

References:
* Schneider E. ABC transporters catalyzing carbohydrate uptake. Res Microbiol 152:303-10 (2001)
* Barrangou R et al. Functional and comparative genomic analyses of an operon involved in fructooligosaccharide utilization by Lactobacillus acidophilus. Proc Natl Acad Sci U S A 100:8957-62 (2003)
